Automatic matches of the figure's words to Homo sapiens gene names (unchecked): ASCL1, MYC, REST, ASCL2, YAP1, NKX2-1, DLL3, NEUROD1, DLK1

Caption: Summary of the main differences between NE high and low subtypes of SCLC. The NE high subtype usually has classic SCLC morphology, a high NE cell score with high expression of ASCL1 and most or all NE markers, expression of NKX2-1, the Notch inhibitors DLL3 and DLK1, and an epithelial phenotype. NEUROD1 expression is more variable. By contrast, the low NE phenotype has low or absent expression of ASCL1 and NEUROD1 (“dual low”), low or absent expression of NE cell markers, activation of Notch, HIPPO and TGFβ pathway genes and profound epithelial to mesenchymal (EMT) transition resulting in a mesenchymal phenotype. REST, an inhibitor of NE differentiation, is expressed while MYC is often over-expressed. Some but not all dual negative cases express ASCL2, possibly acting as an alternative driver transcription factor. Many dual negative tumor cells exhibit the variant form of SCLC. NE, neuroendocrine; SCLC, small cell lung cancer.
Paper: Small cell lung cancer tumors and preclinical models display heterogeneity of neuroendocrine phenotypes. Wei Zhang, et al. Transl Lung Cancer Res. 2018 Feb;7(1):32-49. PMC5835590, Figure 9
Pathway figure: Summary of the main differences between NE high and low subtypes of SCLC
